One subsystem of Recon3D flux-consistent model, a genome-scale metabolic model of Homo sapiens, version 3.01: 242 reactions and 37 genes (part 2 of 2).

reaction | equation | compartment | EC | gene rule | PMID
Lecithin-Cholesterol Acyltransferase, Formation of 1-Stearoylglycerophosphoethanolamine | Cholesterol + Phosphatidylethanolamine → Cholesterol Ester + 1-Stearoylglycerophosphoethanolamine | extracellular space | 2.3.1.43 | LCAT | 22566575
Lecithin-Cholesterol Acyltransferase, Formation of 1-Stearoylglycerophosphoinositol | Cholesterol + 1-Phosphatidyl-1D-Myo-Inositol → Cholesterol Ester + 1-Stearoylglycerophosphoinositol | extracellular space | 2.3.1.43 | LCAT | 22566575
Lecithin-Cholesterol Acyltransferase, Formation of 2-Linoleoylglycerophosphocholine | Cholesterol + Phosphatidylcholine → Cholesterol Ester + 2-Linoleoylglycerophosphocholine | extracellular space | 2.3.1.43 | LCAT | 22566575
Lecithin-Cholesterol Acyltransferase, Formation of 2-Linoleoylglycerophosphoethanolamine | Cholesterol + Phosphatidylethanolamine → Cholesterol Ester + 2-Linoleoylglycerophosphoethanolamine | extracellular space | 2.3.1.43 | LCAT | 22566575
Lecithin-Cholesterol Acyltransferase, Formation of 2-Oleoylglycerophosphocholine | Cholesterol + Phosphatidylcholine → Cholesterol Ester + 2-Oleoylglycerophosphocholine | extracellular space | 2.3.1.43 | LCAT | 22566575
Lecithin-Cholesterol Acyltransferase, Formation of 2-Palmitoylglycerophosphocholine | Cholesterol + Phosphatidylcholine → Cholesterol Ester + 2-Palmitoylglycerophosphocholine | extracellular space | 2.3.1.43 | LCAT | 22566575
Lecithin-Cholesterol Acyltransferase, Formation of 2-Stearoylglycerophosphocholine | Cholesterol + Phosphatidylcholine → Cholesterol Ester + 2-Stearoylglycerophosphocholine | extracellular space | 2.3.1.43 | LCAT | 22566575
Lecithin-Cholesterol Acyltransferase, Formation of Cholesterol-Ester (18:3) | Cholesterol + Phosphatidylcholine → 1-Acyl-Sn-Glycero-3-Phosphocholine + 1-Gamma-Linolenoyl-Cholesterol, Cholesterol-Ester (18:3, Delta 6, 9, 12) | extracellular space | 2.3.1.43 | LCAT | 22566575
Lecithin-Cholesterol Acyltransferase, Formation of Cholesterol-Ester (18:1) | Cholesterol + Phosphatidylcholine → 1-Acyl-Sn-Glycero-3-Phosphocholine + 1-Vaccenoyl-Cholesterol, Cholesterol-Ester (18:1, Delta 11) | extracellular space | 2.3.1.43 | LCAT | 22566575
Lecithin-Cholesterol Acyltransferase, Formation of Cholesterol-Ester (20:4) | Cholesterol + Phosphatidylcholine → 1-Acyl-Sn-Glycero-3-Phosphocholine + Cholesteryl Arachidonate, Cholesterol-Ester (20:4, Delta 5,8,11,14) | extracellular space | 2.3.1.43 | LCAT | 22566575
Lecithin-Cholesterol Acyltransferase, Formation of 1-Pentadecanoylglycerophosphocholine | Cholesterol + Phosphatidylcholine → Cholesterol Ester + 1-Pentadecanoylglycerophosphocholine, Sn1-Lpc (15:0) | extracellular space | 2.3.1.43 | LCAT | 22566575
Lecithin-Cholesterol Acyltransferase, Formation of 1-Arachidonoylglycerophosphocholine | Cholesterol + Phosphatidylcholine → Cholesterol Ester + 1-Arachidonoyl-Glycero-3-Phosphocholine | extracellular space | 2.3.1.43 | LCAT | 22566575
Lecithin-Cholesterol Acyltransferase, Formation of 1-Octadeca-Trienoylglycerophosphocholine | Cholesterol + Phosphatidylcholine → Cholesterol Ester + 1-Octadeca-Trienoylglycerophosphocholine, Sn1-Lpc (18:3, Delta 9, 12, 15) | extracellular space | 2.3.1.43 | LCAT | 22566575
Lecithin-Cholesterol Acyltransferase, Formation of 1-Octadeca-Trienoylglycerophosphocholine (Delta 6, 9, 12) | Cholesterol + Phosphatidylcholine → Cholesterol Ester + 1-Octadeca-Trienoylglycerophosphocholine, Sn1-Lpc (18:3, Delta 6, 9, 12) | extracellular space | 2.3.1.43 | LCAT | 22566575
Lecithin-Cholesterol Acyltransferase, Formation of 1-NoNADecanoylglycerophosphocholine | Cholesterol + Phosphatidylcholine → Cholesterol Ester + 1-Nonadecanoylglycerophosphocholine, Sn1-Lpc (19:0) | extracellular space | 2.3.1.43 | LCAT | 22566575
Lecithin-Cholesterol Acyltransferase, Formation of 1-Eicosenoylglycerophosphocholine (Delta 11) | Cholesterol + Phosphatidylcholine → Cholesterol Ester + 1-Eicosenoylglycerophosphocholine (Delta 11) ,Sn1-Lpc (20:1) | extracellular space | 2.3.1.43 | LCAT | 22566575
Lecithin-Cholesterol Acyltransferase, Formation of 1-Eicosatetraenoylglycerophosphocholine (Delta 8, 11, 14, 17) | Cholesterol + Phosphatidylcholine → Cholesterol Ester + 1-Eicosatetraenoylglycerophosphocholine (Delta 8, 11, 14, 17), Sn1-Lpc (20:4) | extracellular space | 2.3.1.43 | LCAT | 22566575
Lecithin-Cholesterol Acyltransferase, Formation of 1-Eicosapentenoylglycerophosphocholine (Delta 5, 8, 11, 14, 17) | Cholesterol + Phosphatidylcholine → Cholesterol Ester + 1-Eicosapentenoylglycerophosphocholine (Delta 5, 8, 11, 14, 17), Sn1-Lpc (20:5) | extracellular space | 2.3.1.43 | LCAT | 22566575
Lecithin-Cholesterol Acyltransferase, Formation of 1-Docosatetraenoylglycerophosphocholine (Delta 7, 10, 13, 16) | Cholesterol + Phosphatidylcholine → Cholesterol Ester + 1-Docosatetraenoylglycerophosphocholine (Delta 7, 10, 13, 16), Sn1-Lpc (22:4) | extracellular space | 2.3.1.43 | LCAT | 22566575
Lecithin-Cholesterol Acyltransferase, Formation of 1-Docosapentenoylglycerophosphocholine (Delta 7, 10, 13, 16, 19) | Cholesterol + Phosphatidylcholine → Cholesterol Ester + 1-Docosapentenoylglycerophosphocholine (Delta 7, 10, 13, 16, 19), Sn1-Lpc (22:5)-W3 | extracellular space | 2.3.1.43 | LCAT | 22566575
Lecithin-Cholesterol Acyltransferase, Formation of 1-Docosapentenoylglycerophosphocholine (Delta 4, 7, 10, 13, 16) | Cholesterol + Phosphatidylcholine → Cholesterol Ester + 1-Docosapentenoylglycerophosphocholine (Delta 4, 7, 10, 13, 16), Sn1-Lpc (22:5)-W6 | extracellular space | 2.3.1.43 | LCAT | 22566575
Lecithin-Cholesterol Acyltransferase, Formation of 1-Docosahexenoylglycerophosphocholine (Delta 4, 7, 10, 13, 16, 19) | Cholesterol + Phosphatidylcholine → Cholesterol Ester + 1-Docosahexenoylglycerophosphocholine (Delta 4, 7, 10, 13, 16, 19), Sn1-Lpc (22:6) | extracellular space | 2.3.1.43 | LCAT | 22566575
Lecithin-Cholesterol Acyltransferase, Formation of 1-Arachidonoylglycerophosphoethanolamine | Cholesterol + Phosphatidylethanolamine → Cholesterol Ester + 1-Arachidonoyl-Sn-Glycero-3-Phosphoethanolamine | extracellular space | 2.3.1.43 | LCAT | 22566575
Lecithin-Cholesterol Acyltransferase, Formation of 1-Eicosatrienoylglycerophosphoethanolamine (Delta 11, 14, 17) | Cholesterol + Phosphatidylethanolamine → Cholesterol Ester + 1-Eicosatrienoylglycerophosphoethanolamine (Delta 11, 14, 17), Lpe (20:3) | extracellular space | 2.3.1.43 | LCAT | 22566575
Lecithin-Cholesterol Acyltransferase, Formation of 1-Docosahexenoylglyceroethanolamine (Delta 4, 7, 10, 13, 16, 19) | Cholesterol + Phosphatidylethanolamine → Cholesterol Ester + 1-Docosahexenoylglyceroethanolamine (Delta 4, 7, 10, 13, 16, 19), Lpe (22:6) | extracellular space | 2.3.1.43 | LCAT | 22566575
Lecithin-Cholesterol Acyltransferase, Formation of 1-Docosatetraenoyglycerophosphoethanolamine (22:4, Delta 7, 10, 13, 16) | Cholesterol + Phosphatidylethanolamine → Cholesterol Ester + 1-Docosatetraenoyglycerophosphoethanolamine (22:4, Delta 7, 10, 13, 16) | extracellular space | 2.3.1.43 | LCAT | 22566575
Lecithin-Cholesterol Acyltransferase, Formation of 1-Dihomo-Linolenoylglycerophosphoethanolamine (20:3, Delta 8, 11, 14) | Cholesterol + Phosphatidylethanolamine → Cholesterol Ester + 1-Dihomo-Linolenoylglycerophosphoethanolamine (20:3, Delta 8, 11, 14) | extracellular space | 2.3.1.43 | LCAT | 22566575
Lecithin-Cholesterol Acyltransferase, Formation of 1-Didecanoylglycerophosphoethanolamine (C12:0 Pe) | Cholesterol + Phosphatidylethanolamine → Cholesterol Ester + 1-Didecanoylglycerophosphoethanolamine (C12:0 Pe) | extracellular space | 2.3.1.43 | LCAT | 22566575
Lecithin-Cholesterol Acyltransferase, Formation of 1-Myristoylglycerophosphoethanolamine (C14:0 Pe) | Cholesterol + Phosphatidylethanolamine → Cholesterol Ester + 1-Myristoylglycerophosphoethanolamine (C14:0 Pe) | extracellular space | 2.3.1.43 | LCAT | 22566575
Lecithin-Cholesterol Acyltransferase, Formation of 1-Hexadecenoylglycerophosphoethanolamine (C16:1 Pe, Delta 9) | Cholesterol + Phosphatidylethanolamine → Cholesterol Ester + 1-Hexadecenoylglycerophosphoethanolamine (C16:1 Pe, Delta 9) | extracellular space | 2.3.1.43 | LCAT | 22566575
Lecithin-Cholesterol Acyltransferase, Formation of 1-Tridecanoylglycerophosphoethanolamine (C13:0 Pe) | Cholesterol + Phosphatidylethanolamine → Cholesterol Ester + 1-Tridecanoylglycerophosphoethanolamine (C13:0 Pe) | extracellular space | 2.3.1.43 | LCAT | 22566575
Lecithin-Cholesterol Acyltransferase, Formation of 1-Pentadecanoylglycerophosphoethanolamine (C15:0 Pe) | Cholesterol + Phosphatidylethanolamine → Cholesterol Ester + 1-Pentadecanoylglycerophosphoethanolamine (C15:0 Pe) | extracellular space | 2.3.1.43 | LCAT | 22566575
Lecithin-Cholesterol Acyltransferase, Formation of 1-Heptadecanoylglycerophosphoethanolamine (C17:0 Pe) | Cholesterol + Phosphatidylethanolamine → Cholesterol Ester + 1-Heptadecanoylglycerophosphoethanolamine (C17:0 Pe) | extracellular space | 2.3.1.43 | LCAT | 22566575
Lecithin-Cholesterol Acyltransferase, Formation of 1-Dihomo-Linolenoylglycerophosphocholine (20:3, Delta 8, 11, 14) | Cholesterol + Phosphatidylcholine → Cholesterol Ester + 1-Dihomo-Linolenoylglycerophosphocholine (20:3, Delta 8, 11, 14), Lysopc A C20:3 | extracellular space | 2.3.1.43 | LCAT | 22566575
Lecithin-Cholesterol Acyltransferase, Formation of 1-Arachidonoylglycerophosphoinositol | Cholesterol + 1-Phosphatidyl-1D-Myo-Inositol → Cholesterol Ester + 1-Arachidonoylglycerophosphoinositol | extracellular space | 2.3.1.43 | LCAT | 22566575
Lecithin-Cholesterol Acyltransferase, Formation of 1-1-Lignocericylglycerophosphocholine (24:0) | Cholesterol + Phosphatidylcholine → Cholesterol Ester + 1-Lignocericylglycerophosphocholine (24:0), Lysopc A C24 | extracellular space | 2.3.1.43 | LCAT | 22566575
Lecithin-Cholesterol Acyltransferase, Formation of Lysopc A C26:1 (Delta 5) | Cholesterol + Phosphatidylcholine → Cholesterol Ester + Lysopc A C26:1 (Delta 5) | extracellular space | 2.3.1.43 | LCAT | 22566575
Lecithin-Cholesterol Acyltransferase, Formation of Lysopc A C28:1 (Delta 5) | Cholesterol + Phosphatidylcholine → Cholesterol Ester + Lysopc A C28:1 (Delta 5) | extracellular space | 2.3.1.43 | LCAT | 22566575
Lecithin-Cholesterol Acyltransferase, Formation of Lysopc A C28:0 | Cholesterol + Phosphatidylcholine → Cholesterol Ester + Lysopc A C28:0 | extracellular space | 2.3.1.43 | LCAT | 22566575
Lecithin-Cholesterol Acyltransferase, Formation of 1-Docosahexaenoylglycerophosphocholine | Cholesterol + Phosphatidylcholine → Cholesterol Ester + 1-Docosahexaenoylglycerophosphocholine | extracellular space | 2.3.1.43 | LCAT | 22566575
Lecithin-Cholesterol Acyltransferase, Formation of 1-Eicosadienoylglycerophosphocholine (Delta 11, 14) | Cholesterol + Phosphatidylcholine → Cholesterol Ester + 1-Eicosadienoylglycerophosphocholine (Delta 11,14) | extracellular space | 2.3.1.43 | LCAT | 22566575
Lecithin-Cholesterol Acyltransferase, Formation of 1-Eicosatrienoylglycerophosphocholine (Delta 11, 14, 17) | Cholesterol + Phosphatidylcholine → Cholesterol Ester + 1-Eicosatrienoylglycerophosphocholine (Delta 11, 14, 17) | extracellular space | 2.3.1.43 | LCAT | 22566575
Lecithin-Cholesterol Acyltransferase, Formation of 1-Heptadecanoylglycerophosphocholine | Cholesterol + Phosphatidylcholine → Cholesterol Ester + 1-Heptadecanoylglycerophosphocholine | extracellular space | 2.3.1.43 | LCAT | 22566575
Lecithin-Cholesterol Acyltransferase, Formation of 1-Linoleoylglycerophosphocholine (Delta 9, 12) | Cholesterol + Phosphatidylcholine → Cholesterol Ester + 1-Linoleoylglycerophosphocholine (Delta 9,12) | extracellular space | 2.3.1.43 | LCAT | 22566575
Lecithin-Cholesterol Acyltransferase, Formation of 1-Linoleoylglycerophosphoethanolamine (Delta 9, 12) | Cholesterol + Phosphatidylethanolamine → Cholesterol Ester + 1-Linoleoylglycerophosphoethanolamine (Delta 9,12) | extracellular space | 2.3.1.43 | LCAT | 22566575
Hydrolysis of 1-Gamma-Linolenoyl-Cholesterol, Cholesterol-Ester (18:3, Delta 6, 9, 12) | H2O + 1-Gamma-Linolenoyl-Cholesterol, Cholesterol-Ester (18:3, Delta 6, 9, 12) → H+ + Cholesterol + Gamma-Linolenate | lysosome | 3.1.1.13 | LIPA or CEL | 377822
Hydrolysis of 1-Linoleoyl-Cholesterol, Cholesterol-Ester (18:2, Delta 9, 12) | H2O + 1-Linoleoyl-Cholesterol, Cholesterol-Ester (18:2, Delta 9, 12) → H+ + Cholesterol + Linoleate | lysosome | 3.1.1.13 | LIPA or CEL | 377822
Hydrolysis of 1-Timnodnoyl-Cholesterol, Cholesterol-Ester (20:5, Delta 5, 8, 11, 14, 17) | H2O + 1-Timnodnoyl-Cholesterol, Cholesterol-Ester (20:5, Delta 5,8,11,14,17) → H+ + Cholesterol + Timnodonic Acid C20:5, N-3 | lysosome | 3.1.1.13 | LIPA or CEL | 377822
Hydrolysis of Cholesteryl Docosahexanoate, Cholesterol-Ester (22:6, Delta 4, 7, 10, 13, 16, 19) | H2O + Cholesteryl Docosahexanoate, Cholesterol-Ester (22:6, Delta 4,7,10,13,16,19) → H+ + Cholesterol + Cervonic Acid, C22:6 N-3 | lysosome | 3.1.1.13 | LIPA or CEL | 377822
Dimethylallyltranstransferase | Isopentenyl Diphosphate + Dimethylallyl Diphosphate → Diphosphate + Geranyl Diphosphate | cytosol | 2.5.1.1 | GGPS1 | 17477828, 17477829
Geranyltranstransferase | Isopentenyl Diphosphate + Geranyl Diphosphate → Diphosphate + Farnesyl Diphosphate | cytosol | 2.5.1.10 | GGPS1 | 17477828, 17477829
Farnesyl-Diphosphate:Farnesyl-Diphosphate Farnesyltransferase | Diphosphate + Presqualene Diphosphate ⇌ 2 Farnesyl Diphosphate | cytosol | 2.5.1.21 | FDFT1 | 10896663, 11108725, 1527001, 17180682, 7864626, 8509416
Formation of Mevalonate-Lactone | H+ + (R)-Mevalonate → H2O + Mevalonate-Lactone | cytosol | - | - | 11522061
(R)-Mevalonate:NADP+ Oxidoreductase (Coa Acylating) | 2 H+ + Hydroxymethylglutaryl Coenzyme A + 2 NADPH → CoA + 2 NADP+ + (R)-Mevalonate | peroxisome | 1.1.1.34 | HMGCR | 10698924, 11108725, 12454262, 3745272, 3883347
Mevalonate Kinase (ATP) | ATP + (R)-Mevalonate → H+ + ADP + (R)-5-Phosphonatomevalonate | peroxisome | 2.7.1.36 | MVK | 11111079
Phosphomevalonate Kinase | ATP + (R)-5-Phosphonatomevalonate → ADP + (R)-5-Diphosphomevalonate | peroxisome | 2.7.4.2 | PMVK | 11111079
Diphosphomevalonate Decarboxylase | ATP + (R)-5-Diphosphomevalonate → ADP + CO2 + Isopentenyl Diphosphate + Orthophosphate | peroxisome | 4.1.1.33 | MVD | 8188698
Dimethylallyltranstransferase | Dimethylallyl Diphosphate + Isopentenyl Diphosphate → Diphosphate + Geranyl Diphosphate | peroxisome | 2.5.1.1 | FDPS | 8188698
Geranyltranstransferase | Isopentenyl Diphosphate + Geranyl Diphosphate → Diphosphate + Farnesyl Diphosphate | peroxisome | 2.5.1.10 | FDPS | 8188698
Isopentenyl-Diphosphate D-Isomerase | Isopentenyl Diphosphate ⇌ Dimethylallyl Diphosphate | peroxisome | 5.3.3.2 | IDI1 or IDI2 | 11111079
Presqualene-Diphosphate Diphosphate-Lyase (Reducing, Squalene-Forming) | H+ + NADPH + Presqualene Diphosphate → NADP+ + Diphosphate + Squalene | cytosol | 2.5.1.21 | FDFT1 | 10896663, 10449533, 1527001, 7864626, 8509416
Squalene, NADPH:Oxygen Oxidoreductase (2, 3-Epoxidizing) | Oxygen + H+ + NADPH + Squalene → H2O + NADP+ + Squalene 2,3-Epoxide | cytosol | 1.14.13.132 | SQLE | 10666321, 10484604, 11108725, 7946524, 8993542
(S)-2, 3-Epoxysqualene Mutase (Cyclizing, Lanosterol-Forming) | Squalene 2,3-Epoxide → Lanosterol | cytosol | 5.4.99.7 | LSS | 8593458, 5918048, 10484604, 11108725, 7639730, 7946524, 8993542
Cytochrome P450 Lanosterol 14-Alpha-Demethylase (NADP) | 3 Oxygen + 2 H+ + 3 NADPH + Lanosterol → 4 H2O + 3 NADP+ + Formate + 4,4-Dimethyl-5Alpha-Cholesta-8,14,24-Trien-3Beta-Ol | cytosol | 1.14.14.1 | CYP4F8 | 10405341
4, 4-Dimethyl-5A-Cholesta-8, 24-Dien-3B-Ol:NADP+ D14-Oxidoreductase | H+ + NADPH + 4,4-Dimethyl-5Alpha-Cholesta-8,14,24-Trien-3Beta-Ol → NADP+ + 14-Demethyllanosterol | cytosol | 1.3.1.70 | LBR or TM7SF2 | 16784888, 11969204, 7946524
Methylsterol Monooxygenase | Oxygen + H+ + NADPH + 14-Demethyllanosterol → H2O + NADP+ + 4'-Hydroxymethyl-4'-Methyl-5'-Cholesta-8,24-Dien-3'-Ol | cytosol | 1.14.13.72 | MSMO1 or FAXDC2 | -
Methylsterol Monooxygenase | Oxygen + H+ + NADPH + 4'-Hydroxymethyl-4'-Methyl-5'-Cholesta-8,24-Dien-3'-Ol → 2 H2O + NADP+ + 4'-Formyl-4'-Methyl-5'-Cholesta-8,24-Dien-3'-Ol | cytosol | 1.14.13.72 | MSMO1 or FAXDC2 | -
Methylsterol Monooxygenase | Oxygen + H+ + NADPH + 4'-Formyl-4'-Methyl-5'-Cholesta-8,24-Dien-3'-Ol → H2O + NADP+ + 4Alpha-Methylzymosterol-4-Carboxylate | cytosol | 1.14.13.72 | MSMO1 or FAXDC2 | -
3Beta-Hydroxysteroid-4Alpha-Carboxylate 3-Dehydrogenase (Decarboxylating) | NADP+ + 4Alpha-Methylzymosterol-4-Carboxylate → H+ + NADPH + CO2 + 3-Keto-4-Methylzymosterol | cytosol | 1.1.1.170 | NSDHL or MAGEA2B | 10369263, 11969204, 12837764, 14506130, 7946524
3Beta-Hydroxysteroid 3-Dehydrogenase | 3 H+ + NADP+ + 3-Keto-4-Methylzymosterol ⇌ NADPH + 4Alpha-Methylzymosterol | cytosol | 1.1.1.270 | HSD17B7 | 11969204, 10544267, 12732193, 12829805
Methylsterol Monooxygenase | Oxygen + H+ + NADPH + 4Alpha-Methylzymosterol → H2O + NADP+ + 4'-Hydroxymethyl-5'-Cholesta-8,24-Dien-3'-Ol | cytosol | 1.14.13.72 | MSMO1 or FAXDC2 | -
Methylsterol Monooxygenase | Oxygen + H+ + NADPH + 4'-Hydroxymethyl-5'-Cholesta-8,24-Dien-3'-Ol → 2 H2O + NADP+ + 4'-Formyl-5'-Cholesta-8,24-Dien-3'-Ol | cytosol | 1.14.13.72 | MSMO1 or FAXDC2 | -
Methylsterol Monooxygenase | Oxygen + H+ + NADPH + 4'-Formyl-5'-Cholesta-8,24-Dien-3'-Ol → H2O + NADP+ + 4'-Carboxy-5'-Cholesta-8,24-Dien-3'-Ol | cytosol | 1.14.13.72 | MSMO1 or FAXDC2 | -
3Beta-Hydroxysteroid-4Alpha-Carboxylate 3-Dehydrogenase (Decarboxylating) | NADP+ + 4'-Carboxy-5'-Cholesta-8,24-Dien-3'-Ol → H+ + NADPH + CO2 + 5Alpha-Cholesta-8,24-Dien-3-One | cytosol | 1.1.1.170 | NSDHL | 14506130
3Beta-Hydroxysteroid 3-Dehydrogenase | H+ + NADPH + 5Alpha-Cholesta-8,24-Dien-3-One → NADP+ + Zymosterol | cytosol | 1.1.1.270 | HSD17B7 | 11969204
Cholestenol Delta-Isomerase | Zymosterol → 5Alpha-Cholesta-7,24-Dien-3Beta-Ol | cytosol | 5.3.3.5 | EBP | 10391218, 10391219, 12133002, 2422166, 7946524
HMR 1516 | Oxygen + H+ + NADPH + 5Alpha-Cholesta-7,24-Dien-3Beta-Ol → 2 H2O + NADP+ + Cholesta-5,7,24-Trien-3Beta-Ol | cytosol | 1.14.21.6 | SC5D | 12189593, 12812989, 11969204
7-Dehydrocholesterol Reductase | H+ + NADPH + Cholesta-5,7,24-Trien-3Beta-Ol ⇌ NADP+ + Desmosterol | cytosol | 1.3.1.21 | - | 11111101
Cholesterol:NADP+ Delta24-Oxidoreductase | H+ + NADPH + Desmosterol → NADP+ + Cholesterol | cytosol | 1.3.1.72 | DHCR24 | 11519011, 15670717, 7946524, 9465114
Sterol O-Acyltransferase (Acyl-Coenzyme A: Cholesterol Acyltransferase) 1 | R Group 2 Coenzyme A + Cholesterol → CoA + Cholesterol Ester | cytosol | - | SOAT1 | 15850387, 8407899
Esterification of Cholesterol to Cholesterol Ester | R Total Coenzyme A + Cholesterol → CoA + Cholesterol Ester | cytosol | - | SOAT2 or SOAT1 | -
3Beta-Hydroxysteroid-4Alpha-Carboxylate 3-Dehydrogenase (Decarboxylating) | NAD+ + 4Alpha-Methylzymosterol-4-Carboxylate → H+ + NADH + CO2 + 3-Keto-4-Methylzymosterol | cytosol | 1.1.1.170 | NSDHL | 14506130, 10369263, 11969204, 12837764, 7946524
RE2407C | H+ + NADPH + Lanosterol ⇌ NADP+ + 24,25-Dihydrolanosterol | cytosol | - | - | -
RE3180C | CO2 + 3 24,25-Dihydrolanosterol ⇌ 2 H2O + 3 4,4-Dimethylcholesta-8(9),14-Dien-3Beta-Ol + 4 One Carbon Unit | cytosol | - | - | 11111101
Delta14-Sterol Reductase | H+ + NADPH + 4,4-Dimethylcholesta-8(9),14-Dien-3Beta-Ol ⇌ NADP+ + 4,4-Dimethylcholesta-8(9)-En-3Beta-Ol | cytosol | 1.3.1.70 | TM7SF2 | 11111101
Methylsterol Monooxygenase | Oxygen + H+ + NADPH + 4,4-Dimethylcholesta-8(9)-En-3Beta-Ol → H2O + NADP+ + 4'-Hydroxymethyl-4'-Methyl-5'-Cholesta-8-En-3'-Ol | cytosol | 1.14.13.72 | MSMO1 or FAXDC2 | -
Methylsterol Monooxygenase | Oxygen + H+ + NADPH + 4'-Hydroxymethyl-4'-Methyl-5'-Cholesta-8-En-3'-Ol → 2 H2O + NADP+ + 4'-Formyl-4'-Methyl-5'-Cholesta-8-En-3'-Ol | cytosol | 1.14.13.72 | MSMO1 or FAXDC2 | -
Methylsterol Monooxygenase | Oxygen + H+ + NADPH + 4'-Formyl-4'-Methyl-5'-Cholesta-8-En-3'-Ol → H2O + NADP+ + 4'-Carboxy-4'-Methyl-5'-Cholesta-8-En-3'-Ol | cytosol | 1.14.13.72 | MSMO1 or FAXDC2 | -
3Beta-Hydroxysteroid-4Alpha-Carboxylate 3-Dehydrogenase (Decarboxylating) | NADP+ + 4'-Carboxy-4'-Methyl-5'-Cholesta-8-En-3'-Ol → H+ + NADPH + CO2 + 4'-Methyl-5'-Cholesta-8-En-3-One | cytosol | 1.1.1.170 | NSDHL | -
3Beta-Hydroxysteroid 3-Dehydrogenase | H+ + NADPH + 4'-Methyl-5'-Cholesta-8-En-3-One → NADP+ + 4'-Methyl-Cholesta-8-Enol | cytosol | 1.1.1.270 | HSD17B7 | -
Methylsterol Monooxygenase | Oxygen + H+ + NADPH + 4'-Methyl-Cholesta-8-Enol → H2O + NADP+ + 4Alpha-Hydroxymethyl-5Alpha-Cholesta-8-En-3Beta-Ol | cytosol | 1.14.13.72 | MSMO1 or FAXDC2 | -
Methylsterol Monooxygenase | Oxygen + H+ + NADPH + 4Alpha-Hydroxymethyl-5Alpha-Cholesta-8-En-3Beta-Ol → 2 H2O + NADP+ + 4Alpha-Formyl-5Alpha-Cholesta-8-En-3Beta-Ol | cytosol | 1.14.13.72 | MSMO1 or FAXDC2 | -
Methylsterol Monooxygenase | Oxygen + H+ + NADPH + 4Alpha-Formyl-5Alpha-Cholesta-8-En-3Beta-Ol → H2O + NADP+ + 4'-Carboxy-5'-Cholesta-8-En-3'-Ol | cytosol | 1.14.13.72 | MSMO1 or FAXDC2 | -
3Beta-Hydroxysteroid-4Alpha-Carboxylate 3-Dehydrogenase (Decarboxylating) | NADP+ + 4'-Carboxy-5'-Cholesta-8-En-3'-Ol → H+ + NADPH + CO2 + 5Alpha-Cholest-8-En-3-One | cytosol | 1.1.1.170 | NSDHL | -
3Beta-Hydroxysteroid 3-Dehydrogenase | H+ + NADPH + 5Alpha-Cholest-8-En-3-One → NADP+ + Cholesta-8(9)-En-3Beta-Ol | cytosol | 1.1.1.270 | HSD17B7 | -
Cholestenol Delta-Isomerase | Cholesta-8(9)-En-3Beta-Ol ⇌ 5Alpha-Cholest-7-En-3Beta-Ol | cytosol | 5.3.3.5 | EBP | 11111101
HMR 1557 | Oxygen + H+ + NADH + 5Alpha-Cholest-7-En-3Beta-Ol → 2 H2O + NAD+ + Cholesta-5,7-Dien-3Beta-Ol | cytosol | 1.14.21.6 | SC5D | 11731337, 7946524
Cholesterol:NADP+ Delta7-Oxidoreductase | H+ + NADPH + Cholesta-5,7-Dien-3Beta-Ol → NADP+ + Cholesterol | cytosol | 1.3.1.21 | DHCR7 | 15670717, 7946524, 9465114
HMR_1558 | Oxygen + H+ + NADPH + 5Alpha-Cholest-7-En-3Beta-Ol → 2 H2O + NADP+ + Cholesta-5,7-Dien-3Beta-Ol | cytosol | 1.14.21.6 | SC5D | 11731337, 7946524
Sterol 14Alpha-Demethylase | Oxygen + H+ + NADPH + 24,25-Dihydrolanosterol → H2O + NADP+ + 4,4-Dimethyl-14Alpha-Hydroxymethyl-5Alpha-Cholest-8-En-3Beta-Ol | cytosol | 1.14.13.70 | CYP51A1 | -
Sterol 14Alpha-Demethylase | Oxygen + H+ + NADPH + 4,4-Dimethyl-14Alpha-Hydroxymethyl-5Alpha-Cholest-8-En-3Beta-Ol → 2 H2O + NADP+ + 4,4-Dimethyl-14Alpha-Formyl-5Alpha-Cholest-8-En-3Beta-Ol | cytosol | 1.14.13.70 | CYP51A1 | -
Sterol 14Alpha-Demethylase | Oxygen + NADPH + 4,4-Dimethyl-14Alpha-Formyl-5Alpha-Cholest-8-En-3Beta-Ol → H2O + NADP+ + Formate + 4,4-Dimethyl-5Alpha-Cholesta-8,14-Dien-3Beta-Ol | cytosol | 1.14.13.70 | CYP51A1 | -
Delta14-Sterol Reductase | H+ + NADPH + 4,4-Dimethyl-5Alpha-Cholesta-8,14-Dien-3Beta-Ol → NADP+ + 4,4-Dimethylcholesta-8(9)-En-3Beta-Ol | cytosol | 1.3.1.70 | LBR or TM7SF2 | 11111101
RE3181C | CO2 + 3 Lanosterol → 2 H2O + 3 4,4-Dimethyl-5Alpha-Cholesta-8,14,24-Trien-3Beta-Ol + 4 One Carbon Unit | cytosol | - | - | 11111101
Sterol 14Alpha-Demethylase | Oxygen + H+ + NADPH + Lanosterol → H2O + NADP+ + 4,4-Dimethyl-14Alpha-Hydroxymethyl-5Alpha-Cholesta-8,24-Dien-3Beta-Ol | cytosol | 1.14.13.70 | CYP51A1 | -
Sterol 14Alpha-Demethylase | Oxygen + H+ + NADPH + 4,4-Dimethyl-14Alpha-Hydroxymethyl-5Alpha-Cholesta-8,24-Dien-3Beta-Ol → 2 H2O + NADP+ + 4,4-Dimethyl-14Alpha-Formyl-5Alpha-Cholesta-8,24-Dien-3Beta-Ol | cytosol | 1.14.13.70 | CYP51A1 | -
Sterol 14Alpha-Demethylase | Oxygen + NADPH + 4,4-Dimethyl-14Alpha-Formyl-5Alpha-Cholesta-8,24-Dien-3Beta-Ol → H2O + NADP+ + Formate + 4,4-Dimethyl-5Alpha-Cholesta-8,14,24-Trien-3Beta-Ol | cytosol | 1.14.13.70 | CYP51A1 | 11111101
Hydroxymethylglutaryl Coenzyme A Synthase (Ir) | H2O + Acetyl Coenzyme A + Acetoacetyl Coenzyme A → H+ + CoA + Hydroxymethylglutaryl Coenzyme A | mitochondrion | 4.1.3.5 | HMGCS2 | 7893153
Hydroxymethylglutaryl Coenzyme A Lyase | Hydroxymethylglutaryl Coenzyme A → Acetyl Coenzyme A + Acetoacetate | mitochondrion | 4.1.3.4 | HMGCL or HMGCLL1 | 11129331
Acetoacetate:Coa Ligase (AMP-Forming) | CoA + Acetoacetate + ATP → Acetoacetyl Coenzyme A + AMP + Diphosphate | mitochondrion | 6.2.1.16 | AACS | 4073493

Subsystem: Cholesterol metabolism